Polysaccharides (cpd27900) in ModelSEED biochemistry

formula R, charge 0; SMILES *

Synonyms: a polysaccharide

MetaCyc Polysaccharides

Formed in:
- H2O + Feruloyl-polysaccharides <=> 2 H+ + Ferulate + Polysaccharides (rxn17779, EC 3.1.1.73)
- H+ [inside] + Polysaccharides [outside] <=> H+ [outside] + Polysaccharides [inside] (rxn29825)
Consumed in:
- H2O + Polysaccharides <=> Oligosaccharides (rxn17923, EC 3.2.1.142)